MNXR193633: reaction in the MetaNetX namespace

Reaction: UDP-N-acetyl-beta-L-fucosamine + N-acetyl-alpha-D-glucosaminyl-di-trans,octa-cis-undecaprenyl diphosphate = UDP + alpha-L-FucNAc-(1->3)-alpha-D-GlcNAc-PP-Und + H(+)
Mass and charge balanced.
Compounds:
- UDP-N-acetyl-beta-L-fucosamine (MNXM1100373; chebi:62241), C17H25N3O16P2, charge -2, SMILES CC(=O)N[C@@H]1[C@@H](OP(=O)([O-])OP(=O)([O-])OC[C@H]2O[C@@H](N3C=CC(=O)NC3=O)[C@H](O)[C@@H]2O)O[C@@H](C)[C@@H](O)[C@H]1O
- N-acetyl-alpha-D-glucosaminyl-di-trans,octa-cis-undecaprenyl diphosphate (MNXM1363754; chebi:62959), C63H103NO12P2, charge -2, SMILES CC(=O)N[C@H]1[C@@H](OP(=O)([O-])OP(=O)([O-])OC/C=C(/C)CC/C=C(/C)CC/C=C(/C)CC/C=C(/C)CC/C=C(/C)CC/C=C(/C)CC/C=C(/C)CC/C=C(/C)CC/C=C(\C)CC/C=C(\C)CCC=C(C)C)O[C@H](CO)[C@@H](O)[C@@H]1O
- UDP (MNXM1102128; chebi:58223), C9H11N2O12P2, charge -3, SMILES O=C1C=CN([C@@H]2O[C@H](COP(=O)([O-])OP(=O)([O-])[O-])[C@@H](O)[C@H]2O)C(=O)N1
- alpha-L-FucNAc-(1->3)-alpha-D-GlcNAc-PP-Und (MNXM1132698; metacycM:CPD-24045), C71H116N2O16P2, charge -2, SMILES CC(=O)N[C@@H]1[C@H](O[C@H]2[C@H](O)[C@@H](CO)O[C@H](OP(=O)([O-])OP(=O)([O-])OC/C=C(/C)CC/C=C(/C)CC/C=C(/C)CC/C=C(/C)CC/C=C(/C)CC/C=C(/C)CC/C=C(/C)CC/C=C(/C)CC/C=C(\C)CC/C=C(\C)CCC=C(C)C)[C@@H]2NC(C)=O)O[C@@H](C)[C@@H](O)[C@H]1O
- H(+) (MNXM1; mnx:PROTON), H, charge 1, SMILES [H+]
EC numbers: 2.4.1

The same reaction in each source database:
- MetaCyc RXN-22070: UDP-N-acetyl-beta-L-fucosamine + alpha-D-GlcNAc-PP-Und => alpha-L-FucNAc-(1->3)-alpha-D-GlcNAc-PP-Und + UDP + H+
